ghrhra (ZFIN:ZDB-GENE-050315-2)
GO-CAM causal activity model. Organism: Danio rerio.

Annotated activities:
- ghrhra has G protein-coupled receptor activity [PMID 15713535]
- ghrhra has growth hormone-releasing hormone receptor activity [PMID 17283332]
- ghrhra acts causally upstream of or within adenylate cyclase-modulating G protein-coupled receptor signaling pathway [PMID 18757498]
- ghrhra acts causally upstream of or within signal transduction [PMID 17283332]